Deoxycytidine kinase (gene DCK, UniProt P27707, HMDBP00007, locus 4q13.3-q21.1); also called dCK

Organism: Homo sapiens
Type: enzyme
EC: 2.7.1.74, 2.7.1.76, 2.7.1.113
Location: Nucleus
General function: Involved in ATP binding
Specific function: Required for the phosphorylation of the deoxyribonucleosides deoxycytidine (dC), deoxyguanosine (dG) and deoxyadenosine (dA). Has broad substrate specificity, and does not display selectivity based on the chirality of the substrate. It is also an essential enzyme for the phosphorylation of numerous nucleoside analogs widely employed as antiviral and chemotherapeutic agents.
Domains: dNK (PF01712)

Reactions
reaction R00185 (experimental data)
reaction R01666 (experimental data)

Associated metabolites
Adenosine monophosphate; Adenosine; dCMP; Deoxycytidine (PMID 17296311); Adenosine triphosphate; ADP; Cladribine (PMID 20689698, 20634380, 17852710, 19715446, 19576186, 19463072); Gemcitabine (PMID 19514966, 20669326); Clofarabine (PMID 20631817, 19576186, 17852710); Pemetrexed (PMID 21336182); Emtricitabine (PMID 17517847); Zalcitabine (PMID 10585881, 7763311); Cytarabine (PMID 15492802, 19842938); Fludarabine (PMID 15820918, 20137114, 16421443); Decitabine (PMID 21127859); Nelarabine (PMID 18035189, 19825456, 20616909, 18516261, 17344466); NTP

Pathways
Gemcitabine Action Pathway (SMP00446); Gemcitabine Metabolism Pathway (SMP00603); Lamivudine Metabolism Pathway (SMP00649); Purine metabolism (map00230); Pyrimidine metabolism (map00240)

Gene Ontology
Biological process: drug metabolic process; pyrimidine nucleobase metabolic process; purine nucleobase metabolic process; pyrimidine nucleotide metabolic process; deoxycytidine metabolic process; pyrimidine nucleoside salvage; purine-containing compound salvage
Cellular component: cytosol; nucleus
Function: binding; adenyl ribonucleotide binding; atp binding; adenyl nucleotide binding; purine nucleoside binding; nucleoside binding; transferase activity, transferring phosphorus-containing groups; transferase activity; phosphotransferase activity, alcohol group as acceptor; catalytic activity
Molecular function: phosphotransferase activity, alcohol group as acceptor; deoxycytidine kinase activity; pyrimidine deoxyribonucleoside binding; ATP binding; drug binding; magnesium ion binding
Process: nucleobase, nucleoside, nucleotide and nucleic acid metabolic process; cellular nitrogen compound metabolic process; nitrogen compound metabolic process; metabolic process

References
PMID 14702039, PMID 15489334, PMID 18669648, PMID 1996353, PMID 2013338, PMID 9342341, PMID 18691976, PMID 19369195, PMID 12808445